CD82 (CD82 molecule)
Signalling relations curated in SPIKE. Organism: Homo sapiens.

Upstream: TP53 activates (+) CD82 by transcription regulation. Automated transfer [Riley 2008, PMID 18431400]
Interacts with: HLA-DMB (IP) [PMID 16189514]; HLA-DRA (IP) [PMID 16189514]; NUP88 (IP) [PMID 16169070]; CANX (IP) [PMID 16189514]; ITGB1 (IP) [PMID 16189514]; ITGB2 (IP) [PMID 16189514]; CD4 (IP) [PMID 16189514]; ERBB3 (IP) [PMID 16189514]; VANGL1 (Y2H) [PMID 15205336, 17145710]